The Slow Voltage-gated K+ Channel Accessory Protein (MinK) Family (TC 8.A.10)
============================================================

Transporter Classification Database family. Class 8: Accessory Factors Involved in Transport; subclass 8.A: Auxiliary transport proteins. 9 transport systems.

8.A.10.1.1  Slow voltage-dependent K+ channel auxiliary protein (β-subunit), MinK or K2NE1. KCNQ1-KCNE1 complexes may interact intermittently with the actin cytoskeleton via the C-terminal region (Mashanov et al., 2010; Coey et al., 2011). The transmembrane region and the C-terminal cytoplasmic domains that abuts the KCNE1 TMS both interact with and regulate the KCNQ1 channel (Lvov et al. 2010; Zheng et al. 2010). Mutations in KCNE1 can cause Meniere's disease (Doi et al. 2005). MinK-related peptides, MiRPs, confer changes in Kv channel conductance, gating kinetics and pharmacology, and are fundamental to recapitulation of the properties of some native currents. Inherited mutations in KCNE genes are associated with diseases of cardiac and skeletal muscle as well as the inner ear (McCrossan and Abbott 2004).
Example: MinK of Rattus norvegicus (130 aas; P15383) [Mammals]
Protein: Kcne1 (P15383) - Potassium voltage-gated channel subfamily E member 1 - Rattus norvegicus (Rat) - 1 TMS - Membrane / Single-pass type I membrane protein
PMIDs: 3194754, 2183220, 2344412, 2229022, 1553557, 7605639
Pfam: PF02060

8.A.10.1.2  Potassium voltage-gated channel Isk-related family member 1, of 129 aas and one TMS, KCNE1 (Sahu et al. 2015). Mutations can give rise to hearing disorders including chronic tinitus (Sand et al. 2010). KCNE proteins modulate both homomeric Kv.2.1 and heteromeric Kv2.1/Kv6.4 channels (David et al. 2015). Slow-activating channel complexes formed by KCNQ1 and KCNE1 are essential for human ventricular myocyte repolarization, while constitutively active KCNQ1-KCNE3 channels are important in the intestine. Inherited sequence variants in human KCNE1 and KCNE3 cause cardiac arrhythmias by different mechanisms (Abbott 2015). KCNE confers pH sensitivity to KCNQ1 (Heitzmann et al. 2007). State-dependent interactions between KCNE1 and KCNQ1 have been demonstrated (Westhoff et al. 2017). KCNE1 and KCNE3 exhibit similar functional properties (Law and Sanders 2019). The proximal C-terminal regions of KCNQ1 and KCNE1 participate in a physical and functional interaction during channel opening that is sensitive to perturbation (Chen et al. 2019).
Example: KCNE1 of Homo sapiens [Animals]
Protein: KCNE1 (Q6FHJ6) - KCNE1 protein - Homo sapiens (Human) - 1 TMS
Structures: 2k21

8.A.10.2.1  K+ voltage-gated channel subfamily E member 2 (KCNE2) or minimum K+ channel-related peptide (MinK; MiRP1) (β-subunit) [associates with KCNH2/ERG1 and KCNQ1/KVLQT1 (McCrossan et al. 2009), as well as KCNQ2 and KCNQ3] (Eldstrom and Fedida, 2011Roepke et al., 2006). Regulated by PKCδ phosphorylation (O'Mahony et al., 2007). A mutation (hERG T473P) in the transmembrane non-pore region causes clinical manifestations of long QT syndrome (Liu et al. 2012). Exhibits an array of functions in the heart, stomach, thyroid and choroid plexus. A variety of interconnected disease manifestations caused by KCNE2 disruption involve both excitable cells such as cardiomyocytes, and non-excitable, polarized epithelia (Abbott 2015). It's secondary structure has been determined (Abbott et al. 2008). Deletion of the Kcne2 structural gene in mice and humans gives rise to impaired insulin secretion as well as type 2 diabetes mellitus (Lee et al. 2017). The KCNE2 beta subunit is required for normal lung function and resilience to ischemia and reperfusion injury (Zhou et al. 2019).
Example: KCNE2 of Mus musculus (123 aas; Q9D808) [Mammals]
Protein: Kcne2 (Q9D808) - Potassium voltage-gated channel subfamily E member 2 - Mus musculus (Mouse) - 1 TMS - Membrane / Single-pass type I membrane protein
PMIDs: 16141072, 15489334
Pfam: PF02060

8.A.10.2.2  
Protein: KAN8480381.1

8.A.10.3.1  KCNE3 (β-subunit) constitutively opens outwardly rectifying KCNQ1 (Kv7.1) K+ channels by abolishing their voltage-dependent gating. KCNQ1/KCNE3 heteromers are present in basolateral membranes of intestinal and tracheal epithelial cells where they may facilitate transepithelial Cl- secretion (Preston et al., 2010). Mutations cause Meniere's disease and tinnitus. KCNE3 regulates Kv4.2 in spiral gangion neurons (Wang et al. 2014) and other voltage-gated ion channels (Kroncke et al. 2016). KCNE3 induces the constitutive activation of KCNQ1 in a process involving interactions in both sides of the membrane (Kroncke et al. 2016). The human ortholog (KCNE3; Q9Y6H6) is 93% identical to the mouse protein. The TMS of KCNE3 is less flexible and more stable than its N- and C-termini in different membrane environments. The conformational flexibility of N- and C-termini varies across the lipid environment. The TMS of KCNE3 spans the membrane width, having residue A69 close to the center of the lipid bilayer, and residues S57 and S82 close to the lipid bilayer membrane surfaces (Asare et al. 2022). This mouse protein is 93% identical to the human ortholog (Q9Y6H6).
Example: KCNE3 of Mus musculus (103 aas; AAH04629) [Mammals]
Protein: Kcne3 (Q9WTW2) - Potassium voltage-gated channel subfamily E member 3 - Mus musculus (Mouse) - 1 TMS - Membrane / Single-pass type I membrane protein
PMIDs: 15489334
Pfam: PF02060

8.A.10.3.2  Potassium voltage-gated channel subfamily E regulatory subunit 5, KCNE5 of 142 aas and 1 TMS. It is a potassium channel ancillary subunit of that is essential for the generation of some native K+ currents by virtue of the formation of heteromeric ion channel complexes with voltage-gated potassium (Kv) channel pore-forming alpha subunits. It functions as an inhibitory beta-subunit of the repolarizing cardiac potassium ion channel KCNQ1 (Angelo et al. 2002).
Example: KCNE5 of Homo sapiens
Substrates: potassium(1+)
Protein: KCNE5 (Q9UJ90) - Potassium voltage-gated channel subfamily E regulatory beta subunit 5 - Homo sapiens (Human) - 1 TMS - Membrane / Single-pass type I membrane protein

8.A.10.3.3  KCNE3 or MinK-related peptide 2 of 103 aas with 1 C-terminal TMS. It modulates the gating kinetics and enhances stability of the channel complex. It assembles with KCNB1 and modulates its gating characteristics of the delayed rectifier voltage-dependent response (McCrossan et al. 2003). It can associate with KCNC4/Kv3.4 to form the subthreshold voltage-gated potassium channel in skeletal muscle and establish the resting membrane potential in muscle cells. Its association with KCNQ1/KCLQT1 may form the intestinal cAMP-stimulated potassium channel involved in chloride secretion that produces a current with nearly instantaneous activation with a linear current-voltage relationship (Schroeder et al. 2000). Campbell et al. 2022 provided guidelines for detailed structural studies of KCNE3 in a native membrane environment, comparing lipid bilayer results to the isotropic bicelle structure and to the KCNQ1-bound cryo-EM structure. It has been implicated in autism spectrum disease (Ben-Mahmoud et al. 2024).
Example: KCNE3B auxilary protein of Homo sapiens
Protein: KCNE3 (Q9Y6H6) - Potassium voltage-gated channel subfamily E member 3 - Homo sapiens (Human) - 1 TMS - Cell membrane / Single-pass type I membrane protein

8.A.10.4.1  MinK-related peptide 3 (MiRK3) or KCNE4 (β-subunit) of 170 aas with 1 TMS at about residue 50. KCNE4 is a crucial host factor for Orf virus infection by mediating viral entry (Sun et al. 2024). KCNE4 has been shown to consist of extracellular, transmembrane, and intracellular functional regions (Bates et al. 2025). While the COOH-terminus of KCNE4 physically interacts with the Kv1.3 channel, its transmembrane domain shapes the inactivation properties of the functional complex, fine-tuning the Kv1.3-dependent physiological response in leukocytes (Sastre et al. 2024).
Example: MiRP3 or KCNE4 of Mus musculus (170 aas; Q9WTW3) [Mammals]
Protein: Kcne4 (Q9WTW3) - Potassium voltage-gated channel subfamily E member 4 - Mus musculus (Mouse) - 1 TMS - Membrane / Single-pass type I membrane protein
PMIDs: 15489334
Pfam: PF02060

8.A.10.4.2  
Protein: U3KLC2